aldoxime degradation (MetaCyc pathway; reactions matched in BKMS-react)

1. nicotinamide + H2O = nicotinate + NH3
   enzyme: aryl-acylamidase (EC 3.5.1.13); nicotinamidase (EC 3.5.1.19) [Saccharomyces cerevisiae S288C PNC1; Escherichia coli K-12 pncA; Arabidopsis thaliana NIC1, NIC2, NIC3]; amidase (EC 3.5.1.4) [Saccharomyces cerevisiae S288C AMD2; Arabidopsis thaliana AMI1, At4g34880]
   note: natural substrates
   ids: KEGG R01268; MetaCyc NICOTINAMID-RXN; BRENDA BR26099
2. 3-cyanopyridine + H2O = pyridine-3-carbamide
   enzyme: nitrile hydratase (EC 4.2.1.84)
   note: natural substrates
   ids: MetaCyc R313-RXN; BRENDA BS363346
3. (E)-pyridine-3-aldoxime = pyridine-3-nitrile + H2O
   enzyme: no enzyme assigned;  (EC 4.2.1); aliphatic aldoxime dehydratase (EC 4.8.1.2); phenylacetaldoxime dehydratase (EC 4.8.1.4)
   note: natural substrates
   ids: MetaCyc R312-RXN; SABIO-RK 6870; BRENDA BS368604
Gene names in square brackets are Swiss-Prot proteins with that EC number.